Reaction catalysed:
- 4 Fe(2+) + O2 + 6 H2O = 4 iron(III) oxide-hydroxide + 12 H(+)
Rhea reactions: 4 Fe(2+) + O2 + 6 H2O = 4 iron(III) oxide-hydroxide + 12 H(+) (RHEA:11972)

Swiss-Prot proteins (23 in 23 organisms):
- Bacteroides fragilis (strain 638R): ftnA (E1WS50)
- Bacteroides fragilis (strain YCH46): ftnA (P0CJ83)
- Campylobacter jejuni subsp. jejuni serotype O:2 (strain ATCC 700819 / NCTC 11168): ftn (Q46106)
- Escherichia coli (strain K12): ftnA (P0A998)
- Escherichia coli O157:H7: ftnA (P0A9A0)
- Escherichia coli O6:H1 (strain CFT073 / ATCC 700928 / UPEC): ftnA (P0A999)
- Haemophilus influenzae (strain ATCC 51907 / DSM 11121 / KW20 / Rd): ftnA (P43707)
- Helicobacter pylori (strain ATCC 700392 / 26695) (Campylobacter pylori): ftnA (P52093)
- Helicobacter pylori (strain J99 / ATCC 700824) (Campylobacter pylori J99): ftnA (Q9ZLI1)
- Shigella flexneri: ftnA (P0A9A1)
- Staphylococcus aureus (strain COL): ftnA (Q5HEN0)
- Staphylococcus aureus (strain MRSA252): ftnA (Q6GFG4)
- Staphylococcus aureus (strain MSSA476): ftnA (Q6G840)
- Staphylococcus aureus (strain MW2): ftnA (Q7A0H5)
- Staphylococcus aureus (strain Mu50 / ATCC 700699): ftnA (Q99SZ3)
- Staphylococcus aureus (strain N315): ftnA (Q7A4R2)
- Staphylococcus aureus (strain NCTC 8325 / PS 47): ftnA (Q2FWZ8)
- Staphylococcus aureus (strain USA300): ftnA (Q2FFK2)
- Staphylococcus aureus (strain bovine RF122 / ET3-1): ftnA (Q2YU34)
- Staphylococcus epidermidis (strain ATCC 12228 / FDA PCI 1200): ftnA (Q8CNP5)
- Staphylococcus epidermidis (strain ATCC 35984 / DSM 28319 / BCRC 17069 / CCUG 31568 / BM 3577 / RP62A): ftnA (Q5HN41)
- Staphylococcus haemolyticus (strain JCSC1435): ftnA (Q4L7K6)
- Staphylococcus saprophyticus subsp. saprophyticus (strain ATCC 15305 / DSM 20229 / NCIMB 8711 / NCTC 7292 / S-41): ftnA (Q49YT7)

This is EC 1.16.3.2, bacterial non-heme ferritin.
Class: Oxidoreductases (EC 1.-.-.-) > Oxidizing metal ions (EC 1.16.-.-) > With oxygen as acceptor (EC 1.16.3.-)
Comments:
- Ferritins are intracellular iron-storage and detoxification proteins found in all kingdoms of life.
- They are formed from two subunits that coassemble in various ratios to form a spherical protein shell.
- Thousands of mineralized iron atoms are stored within the core of the structure.
- The product of dioxygen reduction by the bacterial non-heme ferritin is hydrogen peroxide, which is consumed in a subsequent reaction.
